UMP biosynthesis via de novo pathway in Streptococcus suis (strain 98HAH33)

Class: Pyrimidine metabolism

Sub-pathway: (S)-dihydroorotate from bicarbonate
Step 2 of 3: Aspartate carbamoyltransferase catalytic subunit, gene pyrB (SSU98_0791), UniProt A4W0R0, EC 2.1.3.2
  carbamoyl phosphate + L-aspartate = N-carbamoyl-L-aspartate + phosphate + H(+) [RHEA:20013]
  Function: Catalyzes the condensation of carbamoyl phosphate and aspartate to form carbamoyl aspartate and inorganic phosphate, the committed step in the de novo pyrimidine nucleotide biosynthesis pathway.
  Evidence for the pathway: by sequence model

Sub-pathway: UMP from orotate
Step 2 of 2: Orotidine 5'-phosphate decarboxylase, gene pyrF (SSU98_1020), UniProt A4W1D9, EC 4.1.1.23
  orotidine 5'-phosphate + H(+) = UMP + CO2 [RHEA:11596]
  Function: Catalyzes the decarboxylation of orotidine 5'-monophosphate (OMP) to uridine 5'-monophosphate (UMP).
  Evidence for the pathway: by sequence model
